3-methoxytyramine
Homo sapiens, Comparative Toxicogenomics Database, MeSH C001746

Interactions in context:
- Calcitriol promotes the reaction [VDR protein results in increased abundance of 3-methoxytyramine] (PMID 27450565)
- VDR protein results in increased abundance of 3-methoxytyramine (PMID 27450565)
